Organism: Homo sapiens

Regulation collected from pathway and interaction resources:
[this gene product] ([this gene product]) acts on [this gene product] [HINT, Kinexus, NetPath, phosphoELM; PMID 11784851, 12624112, 14743216, 9065412, 9078260, 10346818, 15262978, 19710465, 8385802, 9305638, 9563508]
AXIN1 (Axin-1) activates [this gene product] [CA1, Cui2007, NetPath, SIGNOR, SPIKE, SignaLink3, Wang; PMID 11408485, 12878610, 15262978, 10829020, 20128690, 10575011, 11884395, 21071413, 23331499]
TRAF2 (TNF receptor-associated factor 2) activates [this gene product] [HINT, KEGG, Lit-BM-17, NetPath, SIGNOR, SPIKE, Wang; PMID 16636664, 25260751, 32041822, 10346818, 25241761, 18635759, 10755617, 17145710]
CDC42 (Cell division control protein 42 homolog) activates [this gene product] [Cui2007, KEGG, NCI-PID, NetPath, SPIKE, TCRcuration, Wang; PMID 9305638, 7600581, 9487126, 7601337, 17161586, 23109003]
RAC1 (Ras-related C3 botulinum toxin substrate 1) activates [this gene product] [Cui2007, KEGG, NCI-PID, NetPath, SPIKE, Wang; PMID 9305638, 7600581, 7600582, 7992057, 9487126, 9733714]
CHUK (Inhibitor of nuclear factor kappa-B kinase subunit alpha) acts on [this gene product] [Cui2007, HINT, InnateDB, KEGG, PhosphoPoint, Wang; PMID 10713178, 16286467, 9689078, 9819420, 18182252]
MAP4K2 (Mitogen-activated protein kinase kinase kinase kinase 2) activates [this gene product] [Cui2007, HINT, NCI-PID, NetPath, PhosphoPoint, SIGNOR, SPIKE, SignaLink3, Wang; PMID 11784851, 9712898, 17145710, 23331499, 7515885]
IKBKB (Inhibitor of nuclear factor kappa-B kinase subunit beta) acts on [this gene product] [Cui2007, HINT, InnateDB, PhosphoPoint, SPIKE, Wang; PMID 11057907, 16286467, 9819420, 17145710]
KRAS (GTPase KRas) activates [this gene product] [KEGG-MEDICUS, SIGNOR, SignaLink3, iPTMnet; PMID 12228228, 8649450, 7744823, 23331499]
MAP2K1 (Dual specificity mitogen-activated protein kinase kinase 1) acts on [this gene product] [HINT, InnateDB, KEGG, NetPath, PhosphoPoint, SPIKE; PMID 10969079, 12456688, 17110930, 8385802]
MAP4K3 (Mitogen-activated protein kinase kinase kinase kinase 3) activates [this gene product] [KEGG, NCI-PID, SIGNOR, SignaLink3, Wang; PMID 9712898, 9820741, 11316611, 23331499]
MAPK1 (Mitogen-activated protein kinase 1) activates [this gene product] [HINT, HPRD, InnateDB, PhosphoPoint, Wang; PMID 10969079, 14500727, 14581471, 24135036]
MAP3K11 (Mitogen-activated protein kinase kinase kinase 11) activates [this gene product] [NCI-PID, Wang; PMID 16253996, 7600582, 8910292]
MAP4K1 (Mitogen-activated protein kinase kinase kinase kinase 1) activates [this gene product] [InnateDB, SIGNOR, SignaLink3, Wang; PMID 8824585, 23331499, 9003777]
MAP4K4 (Mitogen-activated protein kinase kinase kinase kinase 4) activates [this gene product] [KEGG, NCI-PID, SIGNOR, SignaLink3, Wang; PMID 9712898, 8824585, 23331499]
MAP4K5 (Mitogen-activated protein kinase kinase kinase kinase 5) activates [this gene product] [Cui2007, NCI-PID, SignaLink3, Wang; PMID 9712898, 23331499, 9405407]
ABL1 (Tyrosine-protein kinase ABL1) activates [this gene product] [SIGNOR, SPIKE; PMID 10866655, 20841568]
MAPK3 (Mitogen-activated protein kinase 3) acts on [this gene product] [Lit-BM-17, PhosphoPoint; PMID 24135036, 25241761]
MAPK8IP3 (C-Jun-amino-terminal kinase-interacting protein 3) activates [this gene product] [KEGG, SIGNOR, SignaLink3, Wang; PMID 10523642, 23331499]
MYLK2 (Myosin light chain kinase 2, skeletal/cardiac muscle) acts on [this gene product] [PhosphoPoint, SPIKE; PMID 14743216, 17145710]
PAK1 (Serine/threonine-protein kinase PAK 1) activates [this gene product] [Cui2007, InnateDB, Kinexus, PhosphoSite, RLIMS-P, Reactome, SIGNOR, Sparser, Wang, iPTMnet, phosphoELM; PMID 12228228, 24699410]
BIRC6+RPS27A complex activates [this gene product] [SIGNOR; PMID 34199813]
BIRC6+UBA52 complex activates [this gene product] [SIGNOR; PMID 34199813]
BIRC6+UBB complex activates [this gene product] [SIGNOR; PMID 34199813]
BIRC6+UBC complex activates [this gene product] [SIGNOR; PMID 34199813]
DTX1 (E3 ubiquitin-protein ligase DTX1) inhibits [this gene product] [SPIKE, Wang; PMID 15684388]
ECSIT (Evolutionarily conserved signaling intermediate in Toll pathway, mitochondrial) activates [this gene product] [Cui2007, Macrophage, Wang; PMID 10465784]
GCK (Hexokinase-4) activates [this gene product] [SPIKE, Wang; PMID 11784851]
GRIPAP1 (GRIP1-associated protein 1) activates [this gene product] [SIGNOR; PMID 17761173]
GSK3B (Glycogen synthase kinase-3 beta) activates [this gene product] [SPIKE; PMID 12584189]
HRAS (GTPase HRas) activates [this gene product] [KEGG-MEDICUS, NetPath, Wang; PMID 7744823]
MAP3K14 (Mitogen-activated protein kinase kinase kinase 14) activates [this gene product] [CA1, Cui2007, KEGG, Wang; PMID 9135144]
NRK (Nik-related protein kinase) activates [this gene product] [NCI-PID, Wang; PMID 9712898]
PPP2CA (Serine/threonine-protein phosphatase 2A catalytic subunit alpha isoform) acts on [this gene product] [Kinexus; PMID 12228228]
RIPK1 (Receptor-interacting serine/threonine-protein kinase 1) activates [this gene product] [NetPath, SIGNOR, SPIKE, Wang, iPTMnet; PMID 11369754]
RPS27A+UBE2A complex activates [this gene product] [SIGNOR; PMID 34199813]
RPS27A+UBE2B complex activates [this gene product] [SIGNOR; PMID 34199813]
RPS27A+UBE2C complex activates [this gene product] [SIGNOR; PMID 34199813]
RPS27A+UBE2D1 complex activates [this gene product] [SIGNOR; PMID 34199813]
RPS27A+UBE2D2 complex activates [this gene product] [SIGNOR; PMID 34199813]
RPS27A+UBE2D3 complex activates [this gene product] [SIGNOR; PMID 34199813]
RPS27A+UBE2D4 complex activates [this gene product] [SIGNOR; PMID 34199813]
RPS27A+UBE2E1 complex activates [this gene product] [SIGNOR; PMID 34199813]
RPS27A+UBE2E2 complex activates [this gene product] [SIGNOR; PMID 34199813]
RPS27A+UBE2E3 complex activates [this gene product] [SIGNOR; PMID 34199813]
RPS27A+UBE2G1 complex activates [this gene product] [SIGNOR; PMID 34199813]
RPS27A+UBE2G2 complex activates [this gene product] [SIGNOR; PMID 34199813]
RPS27A+UBE2H complex activates [this gene product] [SIGNOR; PMID 34199813]
RPS27A+UBE2I complex activates [this gene product] [SIGNOR; PMID 34199813]
RPS27A+UBE2J1 complex activates [this gene product] [SIGNOR; PMID 34199813]
RPS27A+UBE2J2 complex activates [this gene product] [SIGNOR; PMID 34199813]
RPS27A+UBE2K complex activates [this gene product] [SIGNOR; PMID 34199813]
RPS27A+UBE2L3 complex activates [this gene product] [SIGNOR; PMID 34199813]
RPS27A+UBE2L5 complex activates [this gene product] [SIGNOR; PMID 34199813]
RPS27A+UBE2L6 complex activates [this gene product] [SIGNOR; PMID 34199813]
RPS27A+UBE2M complex activates [this gene product] [SIGNOR; PMID 34199813]
RPS27A+UBE2N complex activates [this gene product] [SIGNOR; PMID 34199813]
RPS27A+UBE2NL complex activates [this gene product] [SIGNOR; PMID 34199813]
RPS27A+UBE2Q1 complex activates [this gene product] [SIGNOR; PMID 34199813]
RPS27A+UBE2Q2 complex activates [this gene product] [SIGNOR; PMID 34199813]
RPS27A+UBE2R2 complex activates [this gene product] [SIGNOR; PMID 34199813]
RPS27A+UBE2S complex activates [this gene product] [SIGNOR; PMID 34199813]
RPS27A+UBE2T complex activates [this gene product] [SIGNOR; PMID 34199813]
RPS27A+UBE2U complex activates [this gene product] [SIGNOR; PMID 34199813]
RPS27A+UBE2V1 complex activates [this gene product] [SIGNOR; PMID 34199813]
RPS27A+UBE2V2 complex activates [this gene product] [SIGNOR; PMID 34199813]
RPS27A+UBE2W complex activates [this gene product] [SIGNOR; PMID 34199813]
RPS27A+UBE2Z complex activates [this gene product] [SIGNOR; PMID 34199813]
STK38 (Serine/threonine-protein kinase 38) inhibits [this gene product] [SPIKE, Wang; PMID 17906693]
TNFRSF1B (Tumor necrosis factor receptor superfamily member 1B) activates [this gene product] [SPIKE, Wang; PMID 12517920]
TNIK (TRAF2 and NCK-interacting protein kinase) activates [this gene product] [NCI-PID, Wang; PMID 9712898]
UBA52+UBE2A complex activates [this gene product] [SIGNOR; PMID 34199813]
UBA52+UBE2B complex activates [this gene product] [SIGNOR; PMID 34199813]
UBA52+UBE2C complex activates [this gene product] [SIGNOR; PMID 34199813]
UBA52+UBE2D1 complex activates [this gene product] [SIGNOR; PMID 34199813]
UBA52+UBE2D2 complex activates [this gene product] [SIGNOR; PMID 34199813]
UBA52+UBE2D3 complex activates [this gene product] [SIGNOR; PMID 34199813]
UBA52+UBE2D4 complex activates [this gene product] [SIGNOR; PMID 34199813]
UBA52+UBE2E1 complex activates [this gene product] [SIGNOR; PMID 34199813]
UBA52+UBE2E2 complex activates [this gene product] [SIGNOR; PMID 34199813]
UBA52+UBE2E3 complex activates [this gene product] [SIGNOR; PMID 34199813]
UBA52+UBE2G1 complex activates [this gene product] [SIGNOR; PMID 34199813]
UBA52+UBE2G2 complex activates [this gene product] [SIGNOR; PMID 34199813]
UBA52+UBE2H complex activates [this gene product] [SIGNOR; PMID 34199813]
UBA52+UBE2I complex activates [this gene product] [SIGNOR; PMID 34199813]
UBA52+UBE2J1 complex activates [this gene product] [SIGNOR; PMID 34199813]
UBA52+UBE2J2 complex activates [this gene product] [SIGNOR; PMID 34199813]
UBA52+UBE2K complex activates [this gene product] [SIGNOR; PMID 34199813]
UBA52+UBE2L3 complex activates [this gene product] [SIGNOR; PMID 34199813]
UBA52+UBE2L5 complex activates [this gene product] [SIGNOR; PMID 34199813]
UBA52+UBE2L6 complex activates [this gene product] [SIGNOR; PMID 34199813]
UBA52+UBE2M complex activates [this gene product] [SIGNOR; PMID 34199813]
UBA52+UBE2N complex activates [this gene product] [SIGNOR; PMID 34199813]
UBA52+UBE2NL complex activates [this gene product] [SIGNOR; PMID 34199813]
UBA52+UBE2Q1 complex activates [this gene product] [SIGNOR; PMID 34199813]
UBA52+UBE2Q2 complex activates [this gene product] [SIGNOR; PMID 34199813]
UBA52+UBE2R2 complex activates [this gene product] [SIGNOR; PMID 34199813]
UBA52+UBE2S complex activates [this gene product] [SIGNOR; PMID 34199813]
UBA52+UBE2T complex activates [this gene product] [SIGNOR; PMID 34199813]
UBA52+UBE2U complex activates [this gene product] [SIGNOR; PMID 34199813]
UBA52+UBE2V1 complex activates [this gene product] [SIGNOR; PMID 34199813]
UBA52+UBE2V2 complex activates [this gene product] [SIGNOR; PMID 34199813]
UBA52+UBE2W complex activates [this gene product] [SIGNOR; PMID 34199813]
UBA52+UBE2Z complex activates [this gene product] [SIGNOR; PMID 34199813]
UBB+UBE2A complex activates [this gene product] [SIGNOR; PMID 34199813]
UBB+UBE2B complex activates [this gene product] [SIGNOR; PMID 34199813]
UBB+UBE2C complex activates [this gene product] [SIGNOR; PMID 34199813]
UBB+UBE2D1 complex activates [this gene product] [SIGNOR; PMID 34199813]
UBB+UBE2D2 complex activates [this gene product] [SIGNOR; PMID 34199813]
UBB+UBE2D3 complex activates [this gene product] [SIGNOR; PMID 34199813]
UBB+UBE2D4 complex activates [this gene product] [SIGNOR; PMID 34199813]
UBB+UBE2E1 complex activates [this gene product] [SIGNOR; PMID 34199813]
UBB+UBE2E2 complex activates [this gene product] [SIGNOR; PMID 34199813]
UBB+UBE2E3 complex activates [this gene product] [SIGNOR; PMID 34199813]
UBB+UBE2G1 complex activates [this gene product] [SIGNOR; PMID 34199813]
UBB+UBE2G2 complex activates [this gene product] [SIGNOR; PMID 34199813]
UBB+UBE2H complex activates [this gene product] [SIGNOR; PMID 34199813]
UBB+UBE2I complex activates [this gene product] [SIGNOR; PMID 34199813]
UBB+UBE2J1 complex activates [this gene product] [SIGNOR; PMID 34199813]
UBB+UBE2J2 complex activates [this gene product] [SIGNOR; PMID 34199813]
UBB+UBE2K complex activates [this gene product] [SIGNOR; PMID 34199813]
UBB+UBE2L3 complex activates [this gene product] [SIGNOR; PMID 34199813]
UBB+UBE2L5 complex activates [this gene product] [SIGNOR; PMID 34199813]
UBB+UBE2L6 complex activates [this gene product] [SIGNOR; PMID 34199813]
UBB+UBE2M complex activates [this gene product] [SIGNOR; PMID 34199813]
UBB+UBE2N complex activates [this gene product] [SIGNOR; PMID 34199813]
UBB+UBE2NL complex activates [this gene product] [SIGNOR; PMID 34199813]
UBB+UBE2Q1 complex activates [this gene product] [SIGNOR; PMID 34199813]
UBB+UBE2Q2 complex activates [this gene product] [SIGNOR; PMID 34199813]
UBB+UBE2R2 complex activates [this gene product] [SIGNOR; PMID 34199813]
UBB+UBE2S complex activates [this gene product] [SIGNOR; PMID 34199813]
UBB+UBE2T complex activates [this gene product] [SIGNOR; PMID 34199813]
UBB+UBE2U complex activates [this gene product] [SIGNOR; PMID 34199813]
UBB+UBE2V1 complex activates [this gene product] [SIGNOR; PMID 34199813]
UBB+UBE2V2 complex activates [this gene product] [SIGNOR; PMID 34199813]
UBB+UBE2W complex activates [this gene product] [SIGNOR; PMID 34199813]
UBB+UBE2Z complex activates [this gene product] [SIGNOR; PMID 34199813]
UBC+UBE2A complex activates [this gene product] [SIGNOR; PMID 34199813]
UBC+UBE2B complex activates [this gene product] [SIGNOR; PMID 34199813]
UBC+UBE2C complex activates [this gene product] [SIGNOR; PMID 34199813]
UBC+UBE2D1 complex activates [this gene product] [SIGNOR; PMID 34199813]
UBC+UBE2D2 complex activates [this gene product] [SIGNOR; PMID 34199813]
UBC+UBE2D3 complex activates [this gene product] [SIGNOR; PMID 34199813]
UBC+UBE2D4 complex activates [this gene product] [SIGNOR; PMID 34199813]
UBC+UBE2E1 complex activates [this gene product] [SIGNOR; PMID 34199813]
UBC+UBE2E2 complex activates [this gene product] [SIGNOR; PMID 34199813]
UBC+UBE2E3 complex activates [this gene product] [SIGNOR; PMID 34199813]
UBC+UBE2G1 complex activates [this gene product] [SIGNOR; PMID 34199813]
UBC+UBE2G2 complex activates [this gene product] [SIGNOR; PMID 34199813]
UBC+UBE2H complex activates [this gene product] [SIGNOR; PMID 34199813]
UBC+UBE2I complex activates [this gene product] [SIGNOR; PMID 34199813]
UBC+UBE2J1 complex activates [this gene product] [SIGNOR; PMID 34199813]
UBC+UBE2J2 complex activates [this gene product] [SIGNOR; PMID 34199813]
UBC+UBE2K complex activates [this gene product] [SIGNOR; PMID 34199813]
UBC+UBE2L3 complex activates [this gene product] [SIGNOR; PMID 34199813]
UBC+UBE2L5 complex activates [this gene product] [SIGNOR; PMID 34199813]
UBC+UBE2L6 complex activates [this gene product] [SIGNOR; PMID 34199813]
UBC+UBE2M complex activates [this gene product] [SIGNOR; PMID 34199813]
UBC+UBE2N complex activates [this gene product] [SIGNOR; PMID 34199813]
UBC+UBE2NL complex activates [this gene product] [SIGNOR; PMID 34199813]
UBC+UBE2Q1 complex activates [this gene product] [SIGNOR; PMID 34199813]
UBC+UBE2Q2 complex activates [this gene product] [SIGNOR; PMID 34199813]
UBC+UBE2R2 complex activates [this gene product] [SIGNOR; PMID 34199813]
UBC+UBE2S complex activates [this gene product] [SIGNOR; PMID 34199813]
UBC+UBE2T complex activates [this gene product] [SIGNOR; PMID 34199813]
UBC+UBE2U complex activates [this gene product] [SIGNOR; PMID 34199813]
UBC+UBE2V1 complex activates [this gene product] [SIGNOR; PMID 34199813]
UBC+UBE2V2 complex activates [this gene product] [SIGNOR; PMID 34199813]
UBC+UBE2W complex activates [this gene product] [SIGNOR; PMID 34199813]
UBC+UBE2Z complex activates [this gene product] [SIGNOR; PMID 34199813]
Signalling regulators without a cited paper, each activates [this gene product]: AKT1, EGFR, GNGT1, MTG1, MYD88, SMPD1 [Cui2007, Wang]; BCAR1, CSE1L, SCYL1 [KEGG]; CASP3, TRAF6 [Cui2007, KEGG, Wang]; CASP7 [SPIKE, Wang]; CD40, CRKL, DAPP1, DBNL, FADD, GRAP2, IFNG, IFNGR1, IL1A, IL1R1, IRAK1, ITGAV, ITGB3, JAK1, JAK2, LAT, LCP2, LTA, MAP3K7, MAPK14, RAC2, RAC3, SPP1, TAB1, TANK, TLR4, TNF, TNFRSF10A, TNFRSF10B, TNFRSF1A, TNFSF10, TRADD, TRAF1, TRAF3 [Wang]; CD40LG, CRK [KEGG, Wang]; NRAS [KEGG-MEDICUS]; PAK2 [Cui2007, NCI-PID, Reactome, SPIKE, Wang]
Signalling regulators without a cited paper, each inhibits [this gene product]: GSTM1 [Wang]; MARVELD3 [KEGG]
JUN (Transcription factor Jun) induces transcription of [this gene product] [ExTRI, NTNU.Curated, TRRUST, DoRothEA confidence D; PMID 16452190, 21969564, 9710625]
ATF2 (Cyclic AMP-dependent transcription factor ATF-2) induces transcription of [this gene product] [TRRUST, DoRothEA confidence D; PMID 9710625]
FOXP3 (Forkhead box protein P3) regulates transcription of [this gene product] [HTRIdb; PMID 20554955]
MYC (Myc proto-oncogene protein) represses transcription of [this gene product] [TFactS; PMID 11085504]
hsa-miR-1200 targets the mRNA of [this gene product] [miRTarBase; PMID 35230926]
hsa-miR-203a-3p targets the mRNA of [this gene product] [miRTarBase; PMID 35524422]
hsa-miR-302a-3p targets the mRNA of [this gene product] [miRTarBase; PMID 26842910]
hsa-miR-302b targets the mRNA of [this gene product] [miRTarBase; PMID 26842910]
hsa-miR-302c-3p targets the mRNA of [this gene product] [miRTarBase; PMID 26842910]
hsa-miR-302d targets the mRNA of [this gene product] [miRTarBase; PMID 26842910]
hsa-miR-770-5p targets the mRNA of [this gene product] [miRTarBase; PMID 34195198]
Small molecules without a cited paper, each acts on [this gene product]: 123631, 148124, 176870, 36314 [CancerDrugsDB]
Phosphorylation at Ser67 by PAK1 [KEA, PhosphoSite, RLIMS-P, SIGNOR, Sparser; PMID 12228228, 24699410]; KRAS [SIGNOR; PMID 12228228, 8649450]; PPP2CA [KEA; PMID 12228228]
Phosphorylation at Ser970 by RIPK1 [SIGNOR; PMID 11369754]
Phosphorylation at Thr1400 by [this gene product] [KEA, Reactome; PMID 9065412]
Phosphorylation at Thr1412 by [this gene product] [KEA, Reactome; PMID 9065412]
Binding partners, no direction known: BRAF [HINT, IntAct, SPIKE; PMID 16810323, 16888650]; ITCH [NetPath, SPIKE; PMID 19710465]; MAPK9 [HINT, Lit-BM-17; PMID 12228228, 14581471]; RHOA [BioGRID, Lit-BM-17; PMID 21129722, 35309143, 14581471, 24135036]; SHC1 [NetPath, SPIKE, Wang; PMID 9733714]

Intercellular roles and location: intracellular, receptor, tight junction
SIGNOR pathways: COVID-19 Causal Network; EBV infection; EGFR Signaling; Macrophage polarization; SAPK/JNK Signaling; SARS-CoV MAPK PERTURBATION; TNF-alpha Signaling; Toll like receptors
NetPath pathways: Epidermal growth factor receptor (EGFR); T Cell Receptor (TCR); Tumor necrosis factor (TNF) alpha; Wnt
SignaLink pathways: Receptor tyrosine kinase; T-cell receptor; TGF

Target: MAP3K1
Identifier: Q13233
Protein name: Mitogen-activated protein kinase kinase kinase 1